LDL remodeling

Organism: Homo sapiens
Source: Reactome R-HSA-8964041; GO: low-density lipoprotein particle remodeling (GO:0034374)

Parent pathway: Plasma lipoprotein remodeling

LDL (low density lipoproteins) are complexes of a single molecule of apoprotein B-100 (apoB-100) non-covalently associated with triacylglycerol, free cholesterol, cholesterol esters, and phospholipids. CETP (cholesterol ester transfer protein) complexed with cholesterol esters interacts with an LDL (low density lipoprotein) particle, acquiring triacylglycerol molecules and donating cholesterol ester to the LDL (Swenson et al. 1988; Morton & Zilversmit 1983), a key step in the transport of tissue cholesterol to the liver.
As an alternative to LDLR-mediated uptake and degradation, a LDL particle can bind a single molecule of LPA (apolipoprotein A), forming a Lp(a) lipoprotein particle (Lobentanz et al. 1998).
PMID: 9548923, 6619141, 2833496

Steps (the source gives no order):

Step 1. apolipoprotein(a) + LDL => Lp(a)
As an alternative to LDLR-mediated uptake and degradation, a LDL particle can bind a single molecule of LPA (apolipoprotein A), forming a Lp(a) lipoprotein particle. Although LPA is synthesized in liver cells, LPA - LDL binding appears to occur primarily extracellularly in vivo, on the hepatocyte surface or in the blood (Lobentanz et al. 1998). Lp(a) particles are relatively long-lived, with a half-life in human plasma of three to four days (Krempler et al. 1980), and the molecular mechanism of their clearance from the blood in vivo remains obscure. Lp(a) particles are of clinical interest because elevated levels of them are correlated with elevated risk of coronary heart disease (reviewed by Marcovina et al. 2003).
Reaction: LDL + LPA → Lp(a)
Compartment: extracellular region
Where:
  LDL = complex of APOB(28-4563), 1500 CHEST, 690 PL, 170 TAGs, 670 CHOL
  CHEST = cholesteryl ester
  PL = phospholipid
  TAGs = triglyceride
  CHOL = cholesterol
  Lp(a) = complex of LDL, LPA
PMID: 9548923, 14578310, 7410552

Step 2. MTTP binds lomitapide
The microsomal triglyceride transfer protein (MTTP) is required for the assembly and secretion of plasma lipoproteins that contain apolipoprotein B. The discovery of a mutation in the MTTP gene causing abetalipoproteinemia (Ricci et al. 1995) was essential for the development of drugs to inhibit MTTP (Jamil et al. 1996, Chang et al. 2002).
The pharmacological inhibition of MTTP by lomitapide is associated with a decrease in LDL cholesterol (LDL-C) and triglycerides (Cuchel et al. 2007). Lomitapide significantly reduces LDL-C in homozygous familial hypercholesterolemia (hFH) (Samaha et al. 2008, Cuchel et al. 2013) when administered concurrently with other lipid-lowering therapies (Stefanutti 2020). Lomitapide can lead to elevated aminotransferase levels and fat accumulation in the liver (Cuchel et al. 2007).
Reaction: MTTP:PDI:lipid complex + lomitapide → MTTP:lomitapide
Compartment: endoplasmic reticulum lumen
Where:
  MTTP:PDI:lipid complex = complex of MTTP, P4HB, PL, TAGs
  lomitapide = lomitapide [Guide to Pharmacology:7439]
  MTTP:lomitapide = complex of MTTP:PDI:lipid complex, lomitapide
PMID: 8876250, 32671569, 7782284, 17215532, 23122768, 12197314, 18506154

Step 3. CETP-mediated lipid exchange: LDL gains cholesterol ester
CETP (cholesterol ester transfer protein) complexed with cholesterol esters interacts with an LDL (low density lipoprotein) particle, acquiring triacylglycerol molecules and donating cholesterol ester to the LDL (Swenson et al. 1988; Morton and Zilversmit 1983). This process is reversible but in the body proceeds in the direction annotated here. A model for the lipid exchange process has been proposed based on recent studies of the structure of CETP:lipid complexes (Qiu et al. 2007).
Apolipoprotein F (APOF) can be associated with HDLs and LDLs. It can inhibit cholesteryl ester transfer protein (CETP) activity, thus inhibiting CETP-mediated transfer events specifically involving the LDL particle (Wang et al. 1999). The function of HDL-associated APOF, which represents >75% of the total plasma pool, is currently unknown. Although over-expression of mouse ApoF can accelerate plasma clearance of HDL (Lagor et al. 2009), physiological levels of ApoF do not affect HDL clearance (Lagor et al. 2012).
Apolipoprotein C-I (APOC1) is an Inhibitor of lipoproteins binding to their respective low density lipoprotein LDL receptor (LDLR), LDL receptor-related protein, and very low density lipoprotein receptor (VLDLR). It directly binds circulating fatty acids therby inhibiting their cellular uptake and is also the major plasma inhibitor of CETP (Westerterp et al. 2007).
Reaction: LDL + CETP:cholesterol ester → CETP:triacylglycerol + LDL:cholesterol ester
Compartment: extracellular region
Inhibited by: APOF
Where:
  CETP:cholesterol ester = complex of 2 CHEST, CETP, 2 PL
  CETP:triacylglycerol = complex of CETP, 2 PL, 2 TAGs
  LDL:cholesterol ester = complex of LDL, 2 CHEST
PMID: 9880564, 22363685, 17339654, 19008531, 6619141, 17237796, 2833496
Follows, from another pathway: CETP-mediated lipid exchange: spherical HDL gains triacylglycerol (in HDL remodeling)
Leads on, in another pathway, to: CETP-mediated lipid exchange: spherical HDL gains triacylglycerol (in HDL remodeling)

Genes (6): APOB, APOF, CETP, LPA, MTTP, P4HB